Pathway of succinate accumulation during ischemia/reperfusion
GPR91: expanding the frontiers of Krebs cycle intermediates. Matheus de Castro Fonseca, et al. Cell Commun Signal. 2016;14:3. PMC4709936, F1

Pathway of succinate accumulation during ischemia/reperfusion. Despite minor production via regular Krebs cycle - which is diminished due to excessive synthesis of NADH -, the reverse activity of succinate dehydrogenase has been shown to be the leading cause of succinate increase during ischemia. The sources of fumarate, which is then reduced into succinate, are mainly the Purine Nucleotide cycle – shown on the left - and the Malate/Aspartate Shuttle – similar to the Krebs cycle to run in reverse, which is favored by high levels of NADH
